Role of the innate and adaptive immune cells following the irradiation of tumour cells
Radiation, inflammation and the immune response in cancer. Kelly J. McKelvey, et al. Mamm Genome. 2018;29(11):843-865. PMC6267675, F3

Role of the innate and adaptive immune cells following the irradiation of tumour cells. HPC haematopoietic progenitor cells. Bold text and arrows denote the essential pathway of RT-induced immune activation by (i) direct or indirect (ROS-RNS-mediated) DNA damage, (ii) antigen presentation and activation by DCs, and (iii) expansion and specificity of the adaptive immune response. Image modified from (Kamrava et al. ) and prepared using Servier Medical Art (https://smart.servier.com/)
